Taar7f (MGI:MGI:3527447)
Organism: Mus musculus
Type: Gene Ontology causal activity model

Annotated activities:
- Taar7f has G protein-coupled amine receptor activity [automatically integrated combinatorial: PMID 15718104]
- Taar7f acts causally upstream of or within G protein-coupled receptor signaling pathway [automatically integrated combinatorial: PMID 15718104]
Other statements:
- Taar7f (located in membrane) [automatically integrated combinatorial: PMID 15718104]